Doxorubicin
Rattus, Comparative Toxicogenomics Database, MeSH D004317

Doxorubicin results in decreased expression of protein:
- SIGMAR1 (PMID 17631546)

Interactions in context:
- GSTP1 protein results in decreased susceptibility to Doxorubicin (PMID 12964789)
